Organism: Rattus norvegicus
Source: PhosphoSitePlus regulatory sites

Modified sites with a known effect (2):
- T172 phosphorylation: SDGEFLRtSCGSPNY | domain Pkinase | function: enzymatic activity, induced | process: cell growth, inhibited; signaling pathway regulation | note: AMPK/TBC1D1 signaling; Insulin signaling | PMID 10642499; 12015362; 17253964; 33014221; 33848515; 37873631; 38701557
- S491 phosphorylation: STPQRSCsAAGLHRP | domain AdenylateSensor | function: enzymatic activity, inhibited | PMID 17032173

Protein: Prkaa2 (protein kinase AMP-activated catalytic subunit alpha 2)
Protein type: Autophagy; EC 2.7.11.1; EC 2.7.11.27; EC 2.7.11.31; KINASE; Kinase, protein; Protein kinase, CAMK; Protein kinase, Ser/Thr (non-receptor)
UniProt: Q09137
